Caption: ES can promote angiogenesis for IHD. ES can increase the expression of VEGF and FGF2 and promote angiogenesis through the MAPK/ERK signaling pathway, thus treating IHD.
Paper: Research Progress of Electrical Stimulation in Ischemic Heart Disease. Ying Zhao, et al. Front Cardiovasc Med. 2021;8:761877. PMC8595213, F2
Pathway figure: Research Progress of Electrical Stimulation in Ischemic Heart Disease
